putrescine biosynthesis II (PWY-43)

Organism: Pseudomonas aeruginosa PAO1
Source: PAMDB

Reactions of these enzymes among the pathway's metabolites:
1. agmatine + H2O => ammonium + N-carbamoylputrescine; enzyme: agmatine deiminase agmatine iminohydrolase (aguA)
2. N-carbamoylputrescine + 2 H+ + H2O => putrescine + CO2 + ammonium; enzyme: N-carbamoylputrescine amidohydrolase N-carbamoylputrescine amidase (aguB)

Proteins:
Biosynthetic arginine decarboxylase (speA, PA4839); agmatine deiminase agmatine iminohydrolase (aguA, PA0292); N-carbamoylputrescine amidohydrolase N-carbamoylputrescine amidase (aguB, PA0293)

Metabolites:
putrescine; H2O; ammonium; N-carbamoylputrescine; L-arginine; H+; CO2; agmatine